TREH (Homo sapiens): relations recorded in Recon X
These relations were computed from reaction records, so a cited paper may support only one of the underlying steps.

TREH catalyses a step that precedes the step catalysed by AMY1A [PMID 385176, 890964, 8528071, 9427547, 12065209]; AMY1B [PMID 385176, 890964, 8528071, 9427547, 12065209]; AMY1C [PMID 385176, 890964, 8528071, 9427547, 12065209]; AMY2A [PMID 385176, 890964, 8528071, 9427547, 12065209]; AMY2B [PMID 385176, 890964, 8528071, 9427547, 12065209]; FASN [PMID 3109378, 9427547, 12065209]; LYZL1 [PMID 385176, 890964, 8528071, 9427547, 12065209]; SLC2A1 [PMID 1697585, 1701966, 1756912, 1918382, 2182619, 2656669 and 56 more]; SLC2A10 [PMID 1697585, 1701966, 1756912, 1918382, 2182619, 2656669 and 55 more]; SLC2A11 [PMID 1701966, 2182619, 2656669, 3103217, 3170580, 3399500 and 25 more]; SLC2A12 [PMID 1697585, 1701966, 1756912, 1918382, 2182619, 2656669 and 53 more]; SLC2A14 [PMID 1697585, 1701966, 1756912, 1918382, 2182619, 2656669 and 53 more]; SLC2A2 [PMID 1697585, 1701966, 1756912, 1918382, 2182619, 2656669 and 53 more]; SLC2A3 [PMID 1697585, 1701966, 1756912, 1918382, 2182619, 2656669 and 53 more]; SLC2A4 [PMID 1697585, 1701966, 1756912, 1918382, 2182619, 2656669 and 53 more]; SLC2A6 [PMID 1697585, 1701966, 1756912, 1918382, 2182619, 2656669 and 53 more]; SLC2A7 [PMID 1701966, 2182619, 2656669, 3103217, 3170580, 3399500 and 25 more]; SLC2A8 [PMID 1697585, 1701966, 1756912, 1918382, 2182619, 2656669 and 53 more]; SLC2A9 [PMID 1701966, 2182619, 2656669, 3103217, 3170580, 3399500 and 25 more]; SLC5A1 [PMID 1415574, 1697585, 2490366, 3227291, 4737205, 5104075 and 17 more]; SLC5A10 [PMID 1372904, 1415574, 7537337, 7789985, 8282810, 9427547 and 5 more]; SLC5A12 [PMID 1372904, 1415574, 7537337, 7789985, 8282810, 9427547 and 5 more]; SLC5A2 [PMID 1372904, 1415574, 1697585, 3227291, 4737205, 5104075 and 16 more]; SLC5A3 [PMID 1372904, 1415574, 7537337, 7789985, 8282810, 9427547 and 5 more]; SLC5A9 [PMID 1372904, 1415574, 1697585, 3227291, 4737205, 5104075 and 15 more].
TREH controls consumption of alpha,alpha-trehalose [PMID 1697585, 3227291, 4737205, 5104075, 6466686, 9427547 and 1 more].
TREH controls production of D-glucopyranose [PMID 9427547, 12065209].